Pathway figure: Vitamin C regulatory mechanism
Paper: Regulatory mechanisms of nutritional factors on melanin deposition in Taihe Silky Fowls: review. Langlang Fu, et al. Anim Biosci. 2026 Jun;39(6). PMC13243921, F4
Automatic matches of the figure's words to Homo sapiens gene names (unchecked): TYR

Caption: Diagram of the Vitamin C regulatory mechanism. Vitamin C competitively binds to the copper ion site within the active centre of tyrosinase, thereby affecting enzyme activity. Concurrently, adequate Vitamin C promotes the ordered arrangement of collagen and upregulates calmodulin expression, enhancing melanocyte adhesion and consequently reducing the transfer efficiency of melanosomes. Furthermore, Vitamin C neutralises reactive oxygen species (ROS) and inhibits the activation of the MAPK/ERK signalling pathway, thereby diminishing tyrosinase synthesis. Data from Sanadi and Deshmukh [72]. Created with BioGDP.com [111]
